CHK1 (SGD:S000000478)
Organism: Saccharomyces cerevisiae S288C
Type: Gene Ontology causal activity model

Annotated activities:
- CHK1 acts in DNA damage checkpoint signaling [mutant phenotype: PMID 10660074]
- CHK1 has protein serine/threonine kinase activity; input PDS1; part of DNA damage checkpoint signaling [direct assay: PMID 11390356]
Other statements:
- CHK1 (located in nucleus) [physical interaction: PMID 11390356]